Putrescine importer (puuP, b1296, UniProt P76037)

Organism: Escherichia coli K-12 MG1655
Location: Cell inner membrane; Multi-pass membrane protein (Potential)
General function: Involved in transport
Specific function: Imports putrescine

Metabolites
Hydrogen ion; Putrescine

Gene Ontology
Component: cell part; membrane
Function: active transmembrane transporter activity; amine transmembrane transporter activity; amino acid transmembrane transporter activity; transmembrane transporter activity; transporter activity
Process: amine transport; amino acid transport; establishment of localization; transmembrane transport; transport

References
PMID 9097039, PMID 9278503, PMID 16738553, PMID 15590624